Organism: Pseudomonas aeruginosa UCBPP-PA14
EC: 4.2.1.33
Copies in the complex: 2

Reactions catalysed:
cis-Aconitic acid + Water => D-threo-Isocitric acid
Citric acid => Water + cis-Aconitic acid

Function:
Catalyzes the isomerization between 2-isopropylmalate and 3-isopropylmalate, via the formation of 2-isopropylmaleate.

Enzyme or complex: Citrate hydro-lyase (cis-aconitate-forming) (3-isopropylmalate dehydratase large subunit, leuC, UniProt Q02PT4)